Hypothetical network for drug addiction
Organism: Rattus norvegicus. WikiPathways WP1281.
This pathway was inferred from Homo sapiens pathway WP666(r29740)] with a 86% conversion rate.
Classified as: substance dependence pathway

Adapted from figure 2 in Li et al..

Steps of the pathway (the order is not curated; it follows the arrows of the diagram):
1. D-Glutamate -> (Adcy1, Adcy8)
2. D-Glutamate -> AMPAR (GRIA1:Gria4:Gria3:Gria2 complex)
3. D-Glutamate -> NMDAR (Grin2c:Grin2d:Grin2b:Grin2a:Grin1 complex)
4. D-Glutamate -> mGluR (Grm5:Grm1 complex)
5. (Adcy1, Adcy8) -> Cyclic AMP
6. Cyclic AMP -> Prkaca
7. Prkaca -> Terf2ip
8. Prkaca -> Nisch
9. Terf2ip -> Zhx2
10. Zhx2 -> (Map2k2, Map2k1)
11. (Map2k2, Map2k1) -> (Mapk3, Mapk1)
12. (Mapk3, Mapk1) -> Regulation of actin cytoskeleton (dashed line)
13. (Mapk3, Mapk1) -> Creb1
14. (Mapk3, Mapk1) -| 2xconnexin complex
15. Creb1 -> Local Translation
16. Creb1 -> Gonadotropins gene expression & secretion (dashed line)
17. Local Translation -> NMDAR (Grin2c:Grin2d:Grin2b:Grin2a:Grin1 complex)
18. Local Translation -> Camk2b
19. NMDAR (Grin2c:Grin2d:Grin2b:Grin2a:Grin1 complex) -> Ca²⁺
20. Ca²⁺ -> Krit1
21. Krit1 -> Camk2b
22. Krit1 -> Camk4
23. Camk2b -> AMPAR (GRIA1:Gria4:Gria3:Gria2 complex)
24. Camk2b -> Acta1
25. Camk2b -> (Mapk3, Mapk1)
26. Camk2b -> mGluR (Grm5:Grm1 complex)
27. Camk2b -> Gonadotropins gene expression & secretion (dashed line)
28. AMPAR (GRIA1:Gria4:Gria3:Gria2 complex) -> Strong depolarization
29. Strong depolarization -> NMDAR (Grin2c:Grin2d:Grin2b:Grin2a:Grin1 complex)
30. Acta1 -> Regulation of actin cytoskeleton (dashed line)
31. mGluR (Grm5:Grm1 complex) -> Prkce
32. Prkce -| Ppa1
33. Prkce -> NMDAR (Grin2c:Grin2d:Grin2b:Grin2a:Grin1 complex)
34. Prkce -| 2xconnexin complex
35. Ppa1 -| Camk2b
36. 2xconnexin complex -> Regulation of gap junction (dashed line)
37. Camk4 -> Creb1
38. Nisch -| Ppa1
39. GnRH Signal pathway -> Camk2b (dashed line)
40. GnRH Signal pathway -> Creb1 (dashed line)
41. Drd4 -> Prkce
42. Drd1a -> Gs
43. Gs -> Adcy1
44. Adcy1 -> Prkaca
45. Prkaca -| 2xconnexin complex
46. Drd2 -> Gi
47. Gi -| Adcy1

Gene products (31): Camk4, Ppa1, Grin2c, Adcy1, Zhx2, Drd4, Gria1, Terf2ip, Krit1, Grin2d, Adcy8, Prkce, Grm5, Grm1, Acta1, Gria4, Mapk3, Mapk1, Map2k2, Gria3, Nisch, Grin2b, Drd2, Drd1, Gria2, Map2k1, Grin2a, Creb1, Camk2b, Grin1, Prkaca

Small molecules: Cyclic AMP, Ca²⁺, D-Glutamate

Diagram labels: MAPK signaling pathway; Long-term potentiation; Neuroactive ligand-receptor interaction; Gap junction
References:
- Li CY et al. (2008) Genes and (common) pathways underlying drug addiction PLoS Comput Biol. PMID 18179280